EC 1.1.1.208: (+)-neomenthol dehydrogenase (BRENDA)
Reaction: (+)-neomenthol + NADP+ = (-)-menthone + NADPH + H+
Class: Oxidoreductases > Acting on the CH-OH group of donors > With NAD+ or NADP+ as acceptor
Synonyms: (-)-menthone:(+)-neomenthol reductase, (-)-menthone:(3S)-neomenthol reductase, dehydrogenase, neomenthol, menthone:(+)-(3S)-neomenthol reductase, menthone:(+)-neomenthol reductase, MNMR, MNR, monoterpenoid dehydrogenase, More, Red 1
KEGG pathways: Biosynthesis of secondary metabolites; Monoterpenoid biosynthesis
MetaCyc pathways: menthol biosynthesis

Protein in Mentha x piperita: peppermint [Kjonaas 1982, Croteau 1982]; cv. Black Mitchum [Davis 2005]; Q06ZW2 [Toogood 2015]; A0A1S5R238, A0A1S5R263 (A0A1S5R238: isoform MD2; A0A1S5R263: isoform MD1) [Akhtar 2017]
Natural substrates and products in Mentha x piperita: (-)-menthone + NADPH + H+ -> (+)-neomenthol + NADP+ [Kjonaas 1982, Croteau 1982]; (+)-isomenthone + NADPH -> (+)-isomenthol + NADP+ (low activity) [Davis 2005]; (-)-menthone + NADPH + H+ <=> (3S)-neomenthol + NADP+ [Davis 2005]; primary monoterpene biosynthesis pathway, overview [Davis 2005]; (-)-menthone + NADPH + H+ <=> (+)-neomenthol + NADP+ (menthone reduction is the physiological reaction of enzyme MNMR) [Toogood 2015]
Substrates and products in Mentha x piperita: (-)-menthone + NADPH + H+ -> (+)-neomenthol + NADP+ (ir) [Kjonaas 1982]; d-isomenthone + NADPH -> d-isomenthol + NADP+ [Kjonaas 1982, Croteau 1982]; (-)-menthone + NADPH + H+ <=> (3S)-neomenthol + NADP+ (low activity in the reverse reaction; product: (3S)-neomenthol is the main product, product determination by gas chromatography, overview) [Davis 2005]; monoterpenol is a poor substrate [Davis 2005]; (-)-menthone + NADPH + H+ <=> (+)-neomenthol + NADP+ [Toogood 2015, Akhtar 2017]; (2R,5R)-isomenthone + NADPH + H+ <=> (+)-neomenthol + NADP+ [Toogood 2015]; (2S,5R)-menthone + NADPH + H+ <=> (+)-neomenthol + NADP+ [Toogood 2015]; enzyme MNMR has a preference for menthone over isomenthone [Toogood 2015]
Cofactors in Mentha x piperita: NADPH [Kjonaas 1982, Davis 2005, Toogood 2015]; NADP+ [Davis 2005, Toogood 2015]
Inhibitors (-) in Mentha x piperita: Hg2+ (almost complete inhibition at 0.25 mM) [Kjonaas 1982]; iodoacetamide (almost complete inhibition at 0.25 mM) [Kjonaas 1982]; N-ethylmaleimide (almost complete inhibition at 0.25 mM) [Kjonaas 1982]; p-hydroxymercuribenzoate (almost complete inhibition at 0.05 mM) [Kjonaas 1982]
KM in Mentha x piperita: 0.022 mM for NADPH ((-)-menthone) [Kjonaas 1982]; 0.0054 mM for NADP+ (pH 9.3, 31°C, recombinant enzyme) [Davis 2005]; 0.01 mM for NADPH (pH 9.3, 31°C, recombinant enzyme) [Davis 2005]; 0.674 mM for (-)-menthone (pH 9.3, 31°C, recombinant enzyme) [Davis 2005]; 1 mM for (+)-isomenthone (above, pH 9.3, 31°C, recombinant enzyme) [Davis 2005]; 0.0115 mM for (-)-menthone (pH 7, 30°C) [Akhtar 2017]; 0.452 mM for (-)-menthone (pH 7, 30°C) [Akhtar 2017]
kcat in Mentha x piperita: 0.06 s-1 for NADPH (pH 9.3, 31°C, recombinant enzyme) [Davis 2005]; 0.06 s-1 for (-)-menthone (pH 9.3, 31°C, recombinant enzyme) [Davis 2005]; 0.2 s-1 for (2R,5R)-isomenthone (recombinant His6-tagged enzyme, pH 7.0, 30°C) [Toogood 2015]; 0.96 s-1 for (2S,5R)-menthone (recombinant His6-tagged enzyme, pH 7.0, 30°C) [Toogood 2015]; 89.6 s-1 for (-)-menthone (pH 7, 30°C) [Akhtar 2017]; 2588 s-1 for (-)-menthone (pH 7, 30°C) [Akhtar 2017]
kcat/KM in Mentha x piperita: 5720 mM-1 s-1 for (-)-menthone (pH 7, 30°C) [Akhtar 2017]; 7660 mM-1 s-1 for (-)-menthone (pH 7, 30°C) [Akhtar 2017]
Function in Mentha x piperita: metabolism (the enzyme is involved in neomenthol biosynthesis in the peppermint pathway, overview) [Toogood 2015]
Source tissue in Mentha x piperita: leaf (mesophyll) [Croteau 1982]; leaf [Davis 2005]; oil gland secretory cell [Davis 2005]
Variants in Mentha x piperita: development of a one-pot (bio)synthesis of (1R,2S,5R)-(?)-menthol and (1S,2S,5R)-(+)-neomenthol from pulegone, using recombinant Escherichia coli extracts that contain the biosynthetic genes for an ene-reductase NtDBR from Nicotiana tabacum and two menthone dehydrogenases, MMR and MNMR from Mentha piperita, a modular engineering strategy to improve the final production level. Multigene-construct-derived enzyme mixtures production of menthone, isomenthone, menthol, and neomenthol, but no or poor production of neoisomenthol and isomenthol, overview [Toogood 2015]
Subunits in Mentha x piperita: x * 35722, amino acid sequence calculation [Davis 2005]; x * 31095, calculated from sequence [Akhtar 2017]; x * 34590, calculated from sequence [Akhtar 2017]
Molecular weight in Mentha x piperita: 35000 Da (gel filtration) [Kjonaas 1982]; 35722 Da (x * 35722, amino acid sequence calculation) [Davis 2005]
pH optimum in Mentha x piperita: 7.6 ((-)-menthone + NADPH) [Kjonaas 1982]; 9.3 [Davis 2005]
pH range in Mentha x piperita: 6.5-10.5 (50% of maximal activity at pH 6.5 and pH 10.5) [Davis 2005]
Temperature optimum in Mentha x piperita: 31 °C (assay at) [Davis 2005]; 30 °C (assay at) [Toogood 2015]
Cloning in Mentha x piperita: DNA and amino acid sequence determination and analysis, expression in Escherichia coli [Davis 2005]; recombinant expression of codon-optimized, C- and N-terminally double-His6-tagged enzyme in Escherichia coli strain BL21(DE3)pLysS, recombinant expression of three multigene constructs: (i) NtDBR-His6-SD-MMRHis6-SD?His6-MNMR (DMN); (ii) NtDBR-His6-SD-MMRHis6 (DM), and (iii) NtDBR-His6-SD-His6-MNMR in Escherichia coli strain NiCO2(DE3), optimization of multigene expression [Toogood 2015]; expression in Escherichia coli [Akhtar 2017]
Purification in Mentha x piperita: recombinant enzyme partially [Davis 2005]; recombinant His6-tagged enzyme from Escherichia coli strain NiCO2(DE3) by nickel affinity chromatography and gel filtration [Toogood 2015]
Application in Mentha x piperita: synthesis (the enzyme is useful, together with menthone:(-)-menthol reductase (EC 1.1.1.207), for production of (1R,2S,5R)-(?)-menthol and (1S,2S,5R)-(+)-neomenthol from pulegone, development of a one-pot synthesis method, overview. Menthol isomers, (1R,2S,5R)-(?)-menthol, (1R,2S,5S)-(+)-isomenthol, (1S,2S,5R)-(+)-neomenthol, and (1R,2R,5R)-(+)-neoisomenthol, and carvone are used as additives in oral hygiene products and flavors in food and beverages, or cosmetics) [Toogood 2015]
Names used in Mentha x piperita: (-)-menthone:(3S)-neomenthol reductase [Davis 2005]; MNR [Davis 2005]; (-)-menthone:(+)-neomenthol reductase (UniProt) [Toogood 2015]; menthone:(+)-neomenthol reductase [Toogood 2015]; MNMR [Toogood 2015]

Protein in Capsicum annuum: MNR1 (B2X050) (pathogen responsive gene CaMNR1) [Choi 2008]
Natural substrates and products in Capsicum annuum: (-)-menthone + NADPH + H+ <=> (3S)-neomenthol + NADP+ (in vitro antimicrobial activities of menthone, neomenthol and menthol, overview) [Choi 2008]; CaMNR1 gene plays a role in regulating the resistance of pepper plants at the mRNA and protein levels, the menthone reductase gene CaMNR1 positively regulates plant defenses against a broad spectrum of pathogens, overview [Choi 2008]
Substrates and products in Capsicum annuum: (-)-menthone + NADPH + H+ <=> (3S)-neomenthol + NADP+ (CaMNR1 converts (-)-menthone to 93% (3S)-neomenthol and 7% (3R)-menthol at pH 7.5, and to 72% (3S)-neomenthol and 28% (3R)-menthol at pH 9.0 with NADPH as a cofactor) [Choi 2008]
Cofactors in Capsicum annuum: NADP+ [Choi 2008]; NADPH (the enzyme contains the coenzyme binding domain motif I: GxxxGxG) [Choi 2008]
Activators (+) in Capsicum annuum: CaMNR1 is induced in leaves by bacterial infection and abiotic elicitor treatments. Under drought conditions, the CaMNR1 transcript is rapidly induced within 1 h and thereafter gradually increased to 25 h, while H2O2, cold and mechanical wounding treatment do not induce CaMNR1 expression in pepper leaves [Choi 2008]
Source tissue in Capsicum annuum: flower [Choi 2008]; fruit (in red, not in green, fruits) [Choi 2008]; leaf (the enzyme is induced in pepper leaves during compatible and incompatible interactions with Xcv, and by bacterial infection and abiotic elicitor treatments) [Choi 2008]; CaMNR1 is expressed in an organ-specific manner, no activity in uninduced leaves, stems, roots, or green fruits [Choi 2008]
Variants in Capsicum annuum: CaMNR1 tobacco rattle virus-mediated virus-induced gene silencing and ectopic overexpression in pepper and Arabidopsis thaliana plants, transgenic CaMNR1-silenced pepper plants are significantly more susceptible to Xanthomonas campestris pv. vesicatoria and Colletotrichum coccodes infection, and express lower levels of salicylic acidresponsive CaBPR1 and CaPR10 and jasmonic acid-responsive CaDEF1 compared to wild-type plants, while CaMNR1-overexpression transgenic Arabidopsis thaliana plants exhibit enhanced resistance to the hemi-biotrophic pathogen Pseudomonas syringae pv. tomato DC3000 and the biotrophic pathogen Hyaloperonospora parasitica isolate Noco2, accompanied by induction of AtPR1 and AtPDF1.2, phenotypes, overview [Choi 2008]
Subunits in Capsicum annuum: monomer (1 * 34700, about, sequence calculation) [Choi 2008]
Molecular weight in Capsicum annuum: 34000 Da (gel filtration) [Choi 2008]; 34700 Da (1 * 34700, about, sequence calculation) [Choi 2008]
pH optimum in Capsicum annuum: the pH alters the stereospecificity of the enzyme [Choi 2008]; 7.5 (reduction reaction) [Choi 2008]; 9 (oxidation reaction) [Choi 2008]
pI in Capsicum annuum: 5.39 (sequence calculation) [Choi 2008]
Cloning in Capsicum annuum: gene CaMNR1, DNA and amino acid sequence determination and analysis, phylogenetic tree, overexpression in Escherichia coli and in transgenic Arabidopsis thaliana plants [Choi 2008]
Purification in Capsicum annuum: recombinant enzyme from Escherichia coli to homogeneity [Choi 2008]
Names used in Capsicum annuum: menthone:(+)-(3S)-neomenthol reductase [Choi 2008]; the enzyme is a member of the short chain dehydrogenase/reductase, SDR, superfamily, which adopts a unique alpha/beta structure known as the Rossmann fold [Choi 2008]

Protein in Artemisia annua: RED1 (D1MI43) [Ryden 2010]
Substrates and products in Artemisia annua: (+)-neomenthol + NADP+ <=> (-)-menthone + NADPH + H+ (reaction proceeds via (-)-menthone) [Ryden 2010]; (-)-menthone + NADPH + H+ <=> (+)-neomenthol + NADP+ (product: main product, plus some (-)-menthol) [Ryden 2010]; no substrates for reduction: carvone and isopiperitenone. No substrates in dehydrogenase reaction: (+)-borneol, (-)-borneol, (+)-menthol and (-)-neomenthol [Ryden 2010]
Cofactors in Artemisia annua: NADPH [Ryden 2010]
KM in Artemisia annua: 0.0071 mM for (-)-menthone (pH 7.0, 30°C) [Ryden 2010]; 0.305 mM for (+)-neomenthol (pH 7.0, 30°C) [Ryden 2010]
kcat in Artemisia annua: 0.6 s-1 for (-)-menthone (pH 7.0, 30°C) [Ryden 2010]; 0.91 s-1 for (+)-neomenthol (pH 7.0, 30°C) [Ryden 2010]
kcat/KM in Artemisia annua: 2.99 mM-1 s-1 for (+)-neomenthol (pH 7.0, 30°C) [Ryden 2010]; 83.6 mM-1 s-1 for (-)-menthone (pH 7.0, 30°C) [Ryden 2010]
Cloning in Artemisia annua: expression in Escherichia coli [Ryden 2010]
Names used in Artemisia annua: Red 1 [Ryden 2010]

Protein in Mentha arvensis: A0A1S5R240, A0A1S5R244 (A0A1S5R240: isoform MD3; A0A1S5R244: isoform MD1) [Akhtar 2017]
Substrates and products in Mentha arvensis: (-)-menthone + NADPH + H+ <=> (+)-neomenthol + NADP+ [Akhtar 2017]
KM in Mentha arvensis: 0.024 mM for (-)-menthone (pH 7, 30°C) [Akhtar 2017]; 0.0467 mM for (-)-menthone (pH 7, 30°C) [Akhtar 2017]
kcat in Mentha arvensis: 46.8 s-1 for (-)-menthone (pH 7, 30°C) [Akhtar 2017]; 88.5 s-1 for (-)-menthone (pH 7, 30°C) [Akhtar 2017]
kcat/KM in Mentha arvensis: 1000 mM-1 s-1 for (-)-menthone (pH 7, 30°C) [Akhtar 2017]; 3690 mM-1 s-1 for (-)-menthone (pH 7, 30°C) [Akhtar 2017]
Subunits in Mentha arvensis: x * 16920, calculated from sequence [Akhtar 2017]; x * 34375, calculated from sequence [Akhtar 2017]
Cloning in Mentha arvensis: expression in Escherichia coli [Akhtar 2017]

Protein in Arabidopsis thaliana: SDR1 (Q9M2E2) (pathogen responsive gene AtSDR1) [Choi 2008]
Natural substrates and products in Arabidopsis thaliana: (-)-menthone + NADPH + H+ <=> (+)-neomenthol + NADP+ [Choi 2008]; the menthone reductase gene CaMNR1 positively regulates plant defenses against a broad spectrum of pathogens, overview [Choi 2008]
Variants in Arabidopsis thaliana: AtSDR1 virus-induced gene silencing and ectopic overexpression in Arabidopsis thaliana plants leads to significantly more susceptible to Xanthomonas campestris pv. vesicatoria and Colletotrichum coccodes infection, and lower expression levels of salicylic acidresponsive CaBPR1 and CaPR10 and jasmonic acid-responsive CaDEF1 compared to wild-type plants, phenotype, overview [Choi 2008]
Cloning in Arabidopsis thaliana: gene AtSDR1, overexpression in Escherichia coli [Choi 2008]
Purification in Arabidopsis thaliana: recombinant enzyme from Escherichia coli to homogeneity [Choi 2008]
Names used in Arabidopsis thaliana: menthone:(+)-(3S)-neomenthol reductase [Choi 2008]; the enzyme is a member of the short chain dehydrogenase/reductase, SDR, superfamily [Choi 2008]

References:
[Kjonaas 1982] Kjonaas, R.; Martinkus-Taylor, C.; Croteau, R. Metabolism of monoterpenes: Conversion of l-menthone tol-menthole and d-neomenthol by stereospecific dehydrogenases from peppermint (Mentha piperita) leaves (1982), Plant Physiol., 69, 1013-1017.
[Croteau 1982] Croteau, R.; Winters, J.N. Demonstration of the intercellular compartmentation of l-menthone metabolism in peppermint (Mentha piperita) leaves (1982), Plant Physiol., 69, 975-977.
[Davis 2005] Davis, E.M.; Ringer, K.L.; McConkey, M.E.; Croteau, R. Monoterpene metabolism. Cloning, expression, and characterization of menthone reductases from peppermint (2005), Plant Physiol., 137, 873-881.
[Choi 2008] Choi, H.W.; Lee, B.G.; Kim, N.H.; Park, Y.; Lim, C.W.; Song, H.K.; Hwang, B.K. A role for a menthone reductase in resistance against microbial pathogens in plants (2008), Plant Physiol., 148, 383-401.
[Ryden 2010] Ryden, A.; Ruyter-Spira, C.; Litjens, R.; Takahashi, S.; Quax, W.; Osada, H.; Bouwmeester, H.; Kayser, O. Molecular cloning and characterization of a broad substrate terpenoid oxidoreductase from Artemisia annua (2010), Plant Cell Physiol., 51, 1219-1228.
[Toogood 2015] Toogood, H.; Cheallaigh, A.; Tait, S.; Mansell, D.; Jervis, A.; Lygidakis, A.; Humphreys, L.; Takano, E.; Gardiner, J.; Scrutton, N. Enzymatic menthol production: one-pot approach using engineered Escherichia coli (2015), ACS Synth. Biol., 4, 1112-1123.
[Akhtar 2017] Akhtar, M.; Qamar, N.; Yadav, P.; Kulkarni, P.; Kumar, A.; Shasany, A. Comparative glandular trichome transcriptome-based gene characterization reveals reasons for differential (-)-menthol biosynthesis in Mentha species (2017), Physiol. Plant., 160, 128-141 .